Pathway figure: Changes in the expression of proteins implicated in the pentose phosphate pathway
Paper: Matcha green tea (MGT) inhibits the propagation of cancer stem cells (CSCs), by targeting mitochondrial metabolism, glycolysis and multiple cell signalling pathways. Gloria Bonuccelli, et al. Aging (Albany NY). 2018 Aug;10(8):1867-1883. PMC6128439, F9

Caption: Changes in the expression of proteins implicated in the pentose phosphate pathway. MGT treatment up-regulates the expression of proteins involved in the PPP pathway (red color).
